EC 2.3.2.13: protein-glutamine gamma-glutamyltransferase

Other names: fibrinoligase; glutaminylpeptide gamma-glutamyltransferase; polyamine transglutaminase; TGase; transglutaminase
Class: Transferases (EC 2.-.-.-) > Acyltransferases (EC 2.3.-.-) > Aminoacyltransferases (EC 2.3.2.-)
Reaction catalysed:
- L-glutaminyl-[protein] + L-lysyl-[protein] = [protein]-L-lysyl-N(6)-5-L-glutamyl-[protein] + NH4(+)
Rhea reactions: L-glutaminyl-[protein] + L-lysyl-[protein] = [protein]-L-lysyl-N(6)-5-L-glutamyl-[protein] + NH4(+) (RHEA:54816)
Comments:
- The gamma-carboxymide groups of peptide-bound glutamine residues act as acyl donors, and the 6-amino-groups of protein- and peptide-bound lysine residues act as acceptors, to give intra- and inter-molecular N(6)-(5-glutamyl)lysine cross-links.
Cofactors recorded on its proteins: Ca(2+) (29)

Swiss-Prot proteins (51 in 33 organisms):
- Bacillus anthracis: tgl (Q81MS1)
- Bacillus anthracis (strain A0248): tgl (C3P6X0)
- Bacillus anthracis (strain CDC 684 / NRRL 3495): tgl (C3LI29)
- Bacillus cereus (strain 03BB102): tgl (C1EPX7)
- Bacillus cereus (strain AH187): tgl (B7HME8)
- Bacillus cereus (strain AH820): tgl (B7JKT7)
- Bacillus cereus (strain ATCC 14579 / DSM 31 / CCUG 7414 / JCM 2152 / NBRC 15305 / NCIMB 9373 / NCTC 2599 / NRRL B-3711): tgl (Q819L3)
- Bacillus cereus (strain B4264): tgl (B7H6V0)
- Bacillus cereus (strain G9842): tgl (B7IVK0)
- Bacillus cereus (strain Q1): tgl (B9IW43)
- Bacillus cereus (strain ZK / E33L): tgl (Q635W3)
- Bacillus cytotoxicus (strain DSM 22905 / CIP 110041 / 391-98 / NVH 391-98): tgl (A7GRZ1)
- Bacillus licheniformis (strain ATCC 14580 / DSM 13 / JCM 2505 / CCUG 7422 / NBRC 12200 / NCIMB 9375 / NCTC 10341 / NRRL NRS-1264 / Gibson 46): tgl (Q65FN2)
- Bacillus mycoides (strain KBAB4) (Bacillus weihenstephanensis): tgl (A9VUC4)
- Bacillus pumilus (strain SAFR-032): tgl (A8FGT0)
- Bacillus subtilis (strain 168): tgl (P40746)
- Bacillus thuringiensis (strain Al Hakam): tgl (A0RHX9)
- Bacillus thuringiensis subsp. konkukian (strain 97-27): tgl (Q6HEJ9)
- Bos taurus (Bovine): F13A1 (P12260), TGM2 (P51176), TGM3 (A6QP57)
- Canis lupus familiaris (Dog) (Canis familiaris): TGM1 (Q9GLK0)
- Cavia cutleri (Guinea pig): TGM2 (P08587)
- Gallus gallus (Chicken): TGM2 (Q01841)
- Halalkalibacterium halodurans (strain ATCC BAA-125 / DSM 18197 / FERM 7344 / JCM 9153 / C-125) (Bacillus halodurans): tgl (Q9K5W7)
- Homo sapiens (Human): F13A1 (P00488), TGM1 (P22735), TGM2 (P21980), TGM6 (O95932), TGM3 (Q08188), TGM4 (P49221), TGM5 (O43548), TGM7 (Q96PF1)
- Mus musculus (Mouse): F13a1 (Q8BH61), Tgm1 (Q9JLF6), Tgm2 (P21981), Tgm3 (Q08189), Tgm4 (Q8BZH1), Tgm5 (Q9D7I9)
- Oryctolagus cuniculus (Rabbit): TGM1 (P22758)
- Pagrus major (Red seabream) (Chrysophrys major): tgm2 (P52181)
- Pseudomonas aeruginosa (strain ATCC 15692 / DSM 22644 / CIP 104116 / JCM 14847 / LMG 12228 / 1C / PRS 101 / PAO1): tgpA (Q9HZX3)
- Rattus norvegicus (Rat): F13a1 (O08619), Tgm1 (P23606), Tgm2 (Q9WVJ6), Tgm3 (D4A5U3), Tgm4 (Q99041)
- Schistocerca americana (American grasshopper): P52183
- Streptomyces cinnamoneus (Streptoverticillium cinnamoneum): Q8GR90
- Streptomyces mobaraensis (Streptoverticillium mobaraense): P81453
- Tachypleus tridentatus (Japanese horseshoe crab): Q05187
